5-((2,6-dichlorobenzyl)sulfonyl)-3-((3,5-dimethyl-4-((2-(pyrrolidin-1-ylmethyl)pyrrolidin-1-yl)carbonyl)-1H-pyrrol-2-yl)methylene)-1,3-dihydro-2H-indol-2-one
Homo sapiens, Comparative Toxicogenomics Database, MeSH C480541

5-((2,6-dichlorobenzyl)sulfonyl)-3-((3,5-dimethyl-4-((2-(pyrrolidin-1-ylmethyl)pyrrolidin-1-yl)carbonyl)-1H-pyrrol-2-yl)methylene)-1,3-dihydro-2H-indol-2-one results in decreased phosphorylation of protein:
- EGFR, MAPK1, MAPK3, MET, RPS6 (PMID 21266357)

5-((2,6-dichlorobenzyl)sulfonyl)-3-((3,5-dimethyl-4-((2-(pyrrolidin-1-ylmethyl)pyrrolidin-1-yl)carbonyl)-1H-pyrrol-2-yl)methylene)-1,3-dihydro-2H-indol-2-one results in decreased expression of protein:
- BCL2L1, XIAP (PMID 20661229)

5-((2,6-dichlorobenzyl)sulfonyl)-3-((3,5-dimethyl-4-((2-(pyrrolidin-1-ylmethyl)pyrrolidin-1-yl)carbonyl)-1H-pyrrol-2-yl)methylene)-1,3-dihydro-2H-indol-2-one results in increased cleavage of protein:
- CASP3 (PMID 20661229)

5-((2,6-dichlorobenzyl)sulfonyl)-3-((3,5-dimethyl-4-((2-(pyrrolidin-1-ylmethyl)pyrrolidin-1-yl)carbonyl)-1H-pyrrol-2-yl)methylene)-1,3-dihydro-2H-indol-2-one results in decreased activity of protein:
- MET (PMID 21106725)

5-((2,6-dichlorobenzyl)sulfonyl)-3-((3,5-dimethyl-4-((2-(pyrrolidin-1-ylmethyl)pyrrolidin-1-yl)carbonyl)-1H-pyrrol-2-yl)methylene)-1,3-dihydro-2H-indol-2-one results in increased mutagenesis of protein:
- MET (PMID 21266357)

5-((2,6-dichlorobenzyl)sulfonyl)-3-((3,5-dimethyl-4-((2-(pyrrolidin-1-ylmethyl)pyrrolidin-1-yl)carbonyl)-1H-pyrrol-2-yl)methylene)-1,3-dihydro-2H-indol-2-one results in increased expression of mRNA:
- TGFA (PMID 21266357)

5-((2,6-dichlorobenzyl)sulfonyl)-3-((3,5-dimethyl-4-((2-(pyrrolidin-1-ylmethyl)pyrrolidin-1-yl)carbonyl)-1H-pyrrol-2-yl)methylene)-1,3-dihydro-2H-indol-2-one results in increased expression of protein:
- TGFA (PMID 21266357)

Interactions in context:
- 5-((2,6-dichlorobenzyl)sulfonyl)-3-((3,5-dimethyl-4-((2-(pyrrolidin-1-ylmethyl)pyrrolidin-1-yl)carbonyl)-1H-pyrrol-2-yl)methylene)-1,3-dihydro-2H-indol-2-one inhibits the reaction [arsenite results in increased activity of AKT1 protein] (PMID 22040890)
- 5-((2,6-dichlorobenzyl)sulfonyl)-3-((3,5-dimethyl-4-((2-(pyrrolidin-1-ylmethyl)pyrrolidin-1-yl)carbonyl)-1H-pyrrol-2-yl)methylene)-1,3-dihydro-2H-indol-2-one inhibits the reaction [ochratoxin A results in increased phosphorylation of AKT1 protein] (PMID 25002221)
- Cisplatin promotes the reaction [5-((2,6-dichlorobenzyl)sulfonyl)-3-((3,5-dimethyl-4-((2-(pyrrolidin-1-ylmethyl)pyrrolidin-1-yl)carbonyl)-1H-pyrrol-2-yl)methylene)-1,3-dihydro-2H-indol-2-one results in increased cleavage of CASP3 protein] (PMID 20661229)
- 5-((2,6-dichlorobenzyl)sulfonyl)-3-((3,5-dimethyl-4-((2-(pyrrolidin-1-ylmethyl)pyrrolidin-1-yl)carbonyl)-1H-pyrrol-2-yl)methylene)-1,3-dihydro-2H-indol-2-one inhibits the reaction [arsenite results in decreased expression of CAT protein] (PMID 22040890)
- [5-((2,6-dichlorobenzyl)sulfonyl)-3-((3,5-dimethyl-4-((2-(pyrrolidin-1-ylmethyl)pyrrolidin-1-yl)carbonyl)-1H-pyrrol-2-yl)methylene)-1,3-dihydro-2H-indol-2-one results in decreased susceptibility to 5-((2,6-dichlorobenzyl)sulfonyl)-3-((3,5-dimethyl-4-((2-(pyrrolidin-1-ylmethyl)pyrrolidin-1-yl)carbonyl)-1H-pyrrol-2-yl)methylene)-1,3-dihydro-2H-indol-2-one] inhibits the reaction [5-((2,6-dichlorobenzyl)sulfonyl)-3-((3,5-dimethyl-4-((2-(pyrrolidin-1-ylmethyl)pyrrolidin-1-yl)carbonyl)-1H-pyrrol-2-yl)methylene)-1,3-dihydro-2H-indol-2-one results in decreased phosphorylation of EGFR protein] (PMID 21266357)
- TGFA protein inhibits the reaction [5-((2,6-dichlorobenzyl)sulfonyl)-3-((3,5-dimethyl-4-((2-(pyrrolidin-1-ylmethyl)pyrrolidin-1-yl)carbonyl)-1H-pyrrol-2-yl)methylene)-1,3-dihydro-2H-indol-2-one results in decreased phosphorylation of EGFR protein] (PMID 21266357)
- 5-((2,6-dichlorobenzyl)sulfonyl)-3-((3,5-dimethyl-4-((2-(pyrrolidin-1-ylmethyl)pyrrolidin-1-yl)carbonyl)-1H-pyrrol-2-yl)methylene)-1,3-dihydro-2H-indol-2-one inhibits the reaction [HGF protein results in increased phosphorylation of and results in increased activity of MET protein] (PMID 20661229)
- 5-((2,6-dichlorobenzyl)sulfonyl)-3-((3,5-dimethyl-4-((2-(pyrrolidin-1-ylmethyl)pyrrolidin-1-yl)carbonyl)-1H-pyrrol-2-yl)methylene)-1,3-dihydro-2H-indol-2-one inhibits the reaction [HGF protein results in increased phosphorylation of MET protein] (PMID 21812414)
- [5-((2,6-dichlorobenzyl)sulfonyl)-3-((3,5-dimethyl-4-((2-(pyrrolidin-1-ylmethyl)pyrrolidin-1-yl)carbonyl)-1H-pyrrol-2-yl)methylene)-1,3-dihydro-2H-indol-2-one results in decreased susceptibility to 5-((2,6-dichlorobenzyl)sulfonyl)-3-((3,5-dimethyl-4-((2-(pyrrolidin-1-ylmethyl)pyrrolidin-1-yl)carbonyl)-1H-pyrrol-2-yl)methylene)-1,3-dihydro-2H-indol-2-one] inhibits the reaction [5-((2,6-dichlorobenzyl)sulfonyl)-3-((3,5-dimethyl-4-((2-(pyrrolidin-1-ylmethyl)pyrrolidin-1-yl)carbonyl)-1H-pyrrol-2-yl)methylene)-1,3-dihydro-2H-indol-2-one results in decreased phosphorylation of MAPK1 protein] (PMID 21266357)
- [Crizotinib results in decreased susceptibility to 5-((2,6-dichlorobenzyl)sulfonyl)-3-((3,5-dimethyl-4-((2-(pyrrolidin-1-ylmethyl)pyrrolidin-1-yl)carbonyl)-1H-pyrrol-2-yl)methylene)-1,3-dihydro-2H-indol-2-one] inhibits the reaction [5-((2,6-dichlorobenzyl)sulfonyl)-3-((3,5-dimethyl-4-((2-(pyrrolidin-1-ylmethyl)pyrrolidin-1-yl)carbonyl)-1H-pyrrol-2-yl)methylene)-1,3-dihydro-2H-indol-2-one results in decreased phosphorylation of MAPK1 protein] (PMID 21266357)
- TGFA protein inhibits the reaction [5-((2,6-dichlorobenzyl)sulfonyl)-3-((3,5-dimethyl-4-((2-(pyrrolidin-1-ylmethyl)pyrrolidin-1-yl)carbonyl)-1H-pyrrol-2-yl)methylene)-1,3-dihydro-2H-indol-2-one results in decreased phosphorylation of MAPK1 protein] (PMID 21266357)
- [5-((2,6-dichlorobenzyl)sulfonyl)-3-((3,5-dimethyl-4-((2-(pyrrolidin-1-ylmethyl)pyrrolidin-1-yl)carbonyl)-1H-pyrrol-2-yl)methylene)-1,3-dihydro-2H-indol-2-one results in decreased susceptibility to 5-((2,6-dichlorobenzyl)sulfonyl)-3-((3,5-dimethyl-4-((2-(pyrrolidin-1-ylmethyl)pyrrolidin-1-yl)carbonyl)-1H-pyrrol-2-yl)methylene)-1,3-dihydro-2H-indol-2-one] inhibits the reaction [5-((2,6-dichlorobenzyl)sulfonyl)-3-((3,5-dimethyl-4-((2-(pyrrolidin-1-ylmethyl)pyrrolidin-1-yl)carbonyl)-1H-pyrrol-2-yl)methylene)-1,3-dihydro-2H-indol-2-one results in decreased phosphorylation of MAPK3 protein] (PMID 21266357)
- [Crizotinib results in decreased susceptibility to 5-((2,6-dichlorobenzyl)sulfonyl)-3-((3,5-dimethyl-4-((2-(pyrrolidin-1-ylmethyl)pyrrolidin-1-yl)carbonyl)-1H-pyrrol-2-yl)methylene)-1,3-dihydro-2H-indol-2-one] inhibits the reaction [5-((2,6-dichlorobenzyl)sulfonyl)-3-((3,5-dimethyl-4-((2-(pyrrolidin-1-ylmethyl)pyrrolidin-1-yl)carbonyl)-1H-pyrrol-2-yl)methylene)-1,3-dihydro-2H-indol-2-one results in decreased phosphorylation of MAPK3 protein] (PMID 21266357)
- TGFA protein inhibits the reaction [5-((2,6-dichlorobenzyl)sulfonyl)-3-((3,5-dimethyl-4-((2-(pyrrolidin-1-ylmethyl)pyrrolidin-1-yl)carbonyl)-1H-pyrrol-2-yl)methylene)-1,3-dihydro-2H-indol-2-one results in decreased phosphorylation of MAPK3 protein] (PMID 21266357)
- 5-((2,6-dichlorobenzyl)sulfonyl)-3-((3,5-dimethyl-4-((2-(pyrrolidin-1-ylmethyl)pyrrolidin-1-yl)carbonyl)-1H-pyrrol-2-yl)methylene)-1,3-dihydro-2H-indol-2-one binds to and results in decreased activity of MET protein (PMID 21266357)
- 5-((2,6-dichlorobenzyl)sulfonyl)-3-((3,5-dimethyl-4-((2-(pyrrolidin-1-ylmethyl)pyrrolidin-1-yl)carbonyl)-1H-pyrrol-2-yl)methylene)-1,3-dihydro-2H-indol-2-one inhibits the reaction [5-((2,6-dichlorobenzyl)sulfonyl)-3-((3,5-dimethyl-4-((2-(pyrrolidin-1-ylmethyl)pyrrolidin-1-yl)carbonyl)-1H-pyrrol-2-yl)methylene)-1,3-dihydro-2H-indol-2-one binds to and results in decreased activity of MET protein] (PMID 21266357)
- 5-((2,6-dichlorobenzyl)sulfonyl)-3-((3,5-dimethyl-4-((2-(pyrrolidin-1-ylmethyl)pyrrolidin-1-yl)carbonyl)-1H-pyrrol-2-yl)methylene)-1,3-dihydro-2H-indol-2-one inhibits the reaction [ochratoxin A results in increased phosphorylation of MET protein] (PMID 25002221)
- 5-((2,6-dichlorobenzyl)sulfonyl)-3-((3,5-dimethyl-4-((2-(pyrrolidin-1-ylmethyl)pyrrolidin-1-yl)carbonyl)-1H-pyrrol-2-yl)methylene)-1,3-dihydro-2H-indol-2-one results in decreased phosphorylation of and results in decreased activity of MET protein (PMID 20661229)
- [5-((2,6-dichlorobenzyl)sulfonyl)-3-((3,5-dimethyl-4-((2-(pyrrolidin-1-ylmethyl)pyrrolidin-1-yl)carbonyl)-1H-pyrrol-2-yl)methylene)-1,3-dihydro-2H-indol-2-one results in decreased susceptibility to 5-((2,6-dichlorobenzyl)sulfonyl)-3-((3,5-dimethyl-4-((2-(pyrrolidin-1-ylmethyl)pyrrolidin-1-yl)carbonyl)-1H-pyrrol-2-yl)methylene)-1,3-dihydro-2H-indol-2-one] inhibits the reaction [5-((2,6-dichlorobenzyl)sulfonyl)-3-((3,5-dimethyl-4-((2-(pyrrolidin-1-ylmethyl)pyrrolidin-1-yl)carbonyl)-1H-pyrrol-2-yl)methylene)-1,3-dihydro-2H-indol-2-one results in decreased phosphorylation of MET protein] (PMID 21266357)
- [5-((2,6-dichlorobenzyl)sulfonyl)-3-((3,5-dimethyl-4-((2-(pyrrolidin-1-ylmethyl)pyrrolidin-1-yl)carbonyl)-1H-pyrrol-2-yl)methylene)-1,3-dihydro-2H-indol-2-one results in increased mutagenesis of MET protein] which results in decreased susceptibility to 5-((2,6-dichlorobenzyl)sulfonyl)-3-((3,5-dimethyl-4-((2-(pyrrolidin-1-ylmethyl)pyrrolidin-1-yl)carbonyl)-1H-pyrrol-2-yl)methylene)-1,3-dihydro-2H-indol-2-one (PMID 21266357)
- [5-((2,6-dichlorobenzyl)sulfonyl)-3-((3,5-dimethyl-4-((2-(pyrrolidin-1-ylmethyl)pyrrolidin-1-yl)carbonyl)-1H-pyrrol-2-yl)methylene)-1,3-dihydro-2H-indol-2-one results in increased mutagenesis of MET protein] which results in decreased susceptibility to Crizotinib (PMID 21266357)
- Cisplatin promotes the reaction [5-((2,6-dichlorobenzyl)sulfonyl)-3-((3,5-dimethyl-4-((2-(pyrrolidin-1-ylmethyl)pyrrolidin-1-yl)carbonyl)-1H-pyrrol-2-yl)methylene)-1,3-dihydro-2H-indol-2-one results in decreased phosphorylation of MET protein] (PMID 20661229)
- Crizotinib inhibits the reaction [5-((2,6-dichlorobenzyl)sulfonyl)-3-((3,5-dimethyl-4-((2-(pyrrolidin-1-ylmethyl)pyrrolidin-1-yl)carbonyl)-1H-pyrrol-2-yl)methylene)-1,3-dihydro-2H-indol-2-one binds to and results in decreased activity of MET protein] (PMID 21266357)
- [Crizotinib results in decreased susceptibility to 5-((2,6-dichlorobenzyl)sulfonyl)-3-((3,5-dimethyl-4-((2-(pyrrolidin-1-ylmethyl)pyrrolidin-1-yl)carbonyl)-1H-pyrrol-2-yl)methylene)-1,3-dihydro-2H-indol-2-one] inhibits the reaction [5-((2,6-dichlorobenzyl)sulfonyl)-3-((3,5-dimethyl-4-((2-(pyrrolidin-1-ylmethyl)pyrrolidin-1-yl)carbonyl)-1H-pyrrol-2-yl)methylene)-1,3-dihydro-2H-indol-2-one results in decreased phosphorylation of MET protein] (PMID 21266357)
- [5-((2,6-dichlorobenzyl)sulfonyl)-3-((3,5-dimethyl-4-((2-(pyrrolidin-1-ylmethyl)pyrrolidin-1-yl)carbonyl)-1H-pyrrol-2-yl)methylene)-1,3-dihydro-2H-indol-2-one results in decreased susceptibility to 5-((2,6-dichlorobenzyl)sulfonyl)-3-((3,5-dimethyl-4-((2-(pyrrolidin-1-ylmethyl)pyrrolidin-1-yl)carbonyl)-1H-pyrrol-2-yl)methylene)-1,3-dihydro-2H-indol-2-one] inhibits the reaction [5-((2,6-dichlorobenzyl)sulfonyl)-3-((3,5-dimethyl-4-((2-(pyrrolidin-1-ylmethyl)pyrrolidin-1-yl)carbonyl)-1H-pyrrol-2-yl)methylene)-1,3-dihydro-2H-indol-2-one results in decreased phosphorylation of RPS6 protein] (PMID 21266357)
- TGFA protein inhibits the reaction [5-((2,6-dichlorobenzyl)sulfonyl)-3-((3,5-dimethyl-4-((2-(pyrrolidin-1-ylmethyl)pyrrolidin-1-yl)carbonyl)-1H-pyrrol-2-yl)methylene)-1,3-dihydro-2H-indol-2-one results in decreased phosphorylation of RPS6 protein] (PMID 21266357)
- 5-((2,6-dichlorobenzyl)sulfonyl)-3-((3,5-dimethyl-4-((2-(pyrrolidin-1-ylmethyl)pyrrolidin-1-yl)carbonyl)-1H-pyrrol-2-yl)methylene)-1,3-dihydro-2H-indol-2-one promotes the reaction [Gefitinib inhibits the reaction [TGFA protein results in increased susceptibility to 5-((2,6-dichlorobenzyl)sulfonyl)-3-((3,5-dimethyl-4-((2-(pyrrolidin-1-ylmethyl)pyrrolidin-1-yl)carbonyl)-1H-pyrrol-2-yl)methylene)-1,3-dihydro-2H-indol-2-one]] (PMID 21266357)
- [5-((2,6-dichlorobenzyl)sulfonyl)-3-((3,5-dimethyl-4-((2-(pyrrolidin-1-ylmethyl)pyrrolidin-1-yl)carbonyl)-1H-pyrrol-2-yl)methylene)-1,3-dihydro-2H-indol-2-one results in decreased susceptibility to 5-((2,6-dichlorobenzyl)sulfonyl)-3-((3,5-dimethyl-4-((2-(pyrrolidin-1-ylmethyl)pyrrolidin-1-yl)carbonyl)-1H-pyrrol-2-yl)methylene)-1,3-dihydro-2H-indol-2-one] which results in increased expression of TGFA mRNA (PMID 21266357)
- Gefitinib inhibits the reaction [TGFA protein results in increased susceptibility to 5-((2,6-dichlorobenzyl)sulfonyl)-3-((3,5-dimethyl-4-((2-(pyrrolidin-1-ylmethyl)pyrrolidin-1-yl)carbonyl)-1H-pyrrol-2-yl)methylene)-1,3-dihydro-2H-indol-2-one] (PMID 21266357)
- TGFA protein results in increased susceptibility to 5-((2,6-dichlorobenzyl)sulfonyl)-3-((3,5-dimethyl-4-((2-(pyrrolidin-1-ylmethyl)pyrrolidin-1-yl)carbonyl)-1H-pyrrol-2-yl)methylene)-1,3-dihydro-2H-indol-2-one (PMID 21266357)

Effects on cell and tissue processes:
- 5-((2,6-dichlorobenzyl)sulfonyl)-3-((3,5-dimethyl-4-((2-(pyrrolidin-1-ylmethyl)pyrrolidin-1-yl)carbonyl)-1H-pyrrol-2-yl)methylene)-1,3-dihydro-2H-indol-2-one promotes the reaction [ochratoxin A results in decreased cell population proliferation], in Kidney Tubules, Proximal, Epithelial Cells, Cell Line (PMID 25002221)
